LiuQ regulon
Ralstonia eutropha H16, RegPrecise 3

Biological process: Branched-chain amino acid degradation
Regulator family: TetR
Regulator locus tag: H16_A1970
Regulog: LiuQ - Ralstonia
Regulator type: Transcription factor
Regulation mode: repressor
Size: 5 genes in 2 operons
Method: comparative genomics reconstruction; positions are relative to the first gene's start codon

Regulated operons:
- h16_A1971-ivd2-h16_A1973-h16_A1974. Sites: TTGAGCTTTACTCAA at -234 (score 5.3); TTGAGTAACACTCAC at -59 (score 5). Genes: h16_A1971 (H16_A1971): AMP-dependent synthetase and ligase; ivd2 (H16_A1972): Isovaleryl-CoA dehydrogenase (EC 1.3.99.10); h16_A1973 (H16_A1973): Methylcrotonyl-CoA carboxylase biotin-containing subunit (EC 6.4.1.4); h16_A1974 (H16_A1974): Methylcrotonyl-CoA carboxylase carboxyl transferase subunit (EC 6.4.1.4).
- h16_A1970. Sites: GTGAGTGTTACTCAA at -247 (score 5); TTGAGTAAAGCTCAA at -72 (score 5.3). Genes: h16_A1970 (H16_A1970): Predicted branched-chain amino acid degradation regulator LiuQ, TetR family.
